Text mining of the figure suggests these Homo sapiens genes: STAT6, STAT5B, STAT5A, STAT3, TYK2, STAT4, STAT2, JAK3, IL6, STAT1, JAK1, JAK2

Caption: The dominant-negative effect of STAT3-YF in the IL-6-induced STAT3 signaling pathway. The dominant-negative effect of STAT3-YF (red) on the WT-STAT3 (blue) activity in the cells relies on: 1) Competition in binding to phosphotyrosine motifs of the activated gp130-receptor 2) Formation of inactive, semiphosphorylated, non-DNA-binding heterodimers after IL-6 stimulation 3) Formation of preformed dimers between STAT3-YF and WT-STAT3 in the absence of IL-6 which reduces the capability of STAT3 to form active, DNA-binding homodimers after stimulation.
Paper: Dominant-negative activity of the STAT3-Y705F mutant depends on the N-terminal domain. Anne Mohr, et al. Cell Commun Signal. 2013;11:83-83. PMC3833267, F6
Pathway figure: Dominant-negative activity of the STAT3-Y705F mutant depends on the N-terminal domain.
